Reaction: H(+) + NADPH + propanal = NADP(+) + 1-propanol
Mass and charge balanced.
Compounds:
- H(+) (MNXM1; mnx:PROTON), H, charge 1, SMILES [H+]
- NADPH (MNXM738702; chebi:57783), C21H26N7O17P3, charge -4, SMILES NC(=O)C1=CN([C@@H]2O[C@H](COP(=O)([O-])OP(=O)([O-])OC[C@H]3O[C@@H](N4C=NC5=C4N=CN=C5N)[C@H](OP(=O)([O-])[O-])[C@@H]3O)[C@@H](O)[C@H]2O)C=CC1
- propanal (MNXM821; chebi:17153), C3H6O, charge 0, SMILES CCC=O
- NADP(+) (MNXM5; chebi:58349), C21H25N7O17P3, charge -3, SMILES NC(=O)C1=CC=C[N+]([C@@H]2O[C@H](COP(=O)([O-])OP(=O)([O-])OC[C@H]3O[C@@H](N4C=NC5=C4N=CN=C5N)[C@H](OP(=O)([O-])[O-])[C@@H]3O)[C@@H](O)[C@H]2O)=C1
- 1-propanol (MNXM6396; chebi:28831), C3H8O, charge 0, SMILES CCCO

The same reaction in each source database:
- Rhea: 1-propanol + NADP(+) = propanal + NADPH + H(+)
- SABIO-RK: H+ + NADPH + Propanal = NADP+ + 1-Propanol
- ModelSEED: NADP + Optal = NADPH + H+ + Propanal

Names: alcohol dehydrogenase [NAD(P)+]; ALCOHOL-DEHYDROGENASE-NADP+-RXN.c.metaexp.CPD-665_NADP_NADPH_PROPANOL; alcohol dehydrogenase [NAD(P)]; alcohol:NAD(P)+ oxidoreductase; aldehyde reductase (NADPH/NADH); retinal reductase; alcohol dehydrogenase; carbonyl reductase (NADPH); alcohol dehydrogenase (NADP(+)); aldose reductase; alcohol dehydrogenase [NAD(P)(+)]
EC numbers: 1.1.1; 1.1.1.1 (alcohol dehydrogenase); 1.1.1.184 (carbonyl reductase (NADPH)); 1.1.1.2 (alcohol dehydrogenase (NADP(+))); 1.1.1.21 (aldose reductase); 1.1.1.71 (alcohol dehydrogenase [NAD(P)(+)])
Source identifiers: Rhea 64712, SABIO-RK 6775, ModelSEED rxn36075
MetaNetX MNXR132940
